Curated chemical-gene interactions, Comparative Toxicogenomics Database
Organism: Danio rerio

The compound results in increased expression of protein:
- cyp1a (PMID 29094189)

Effects on cell and tissue processes:
- [the compound affects larval development] which affects axis specification, in Body Regions (PMID 29094189)
- [the compound affects larval development] which affects brain development, in Body Regions (PMID 29094189)
- [the compound affects larval behavior] which affects chemosensory behavior (PMID 29094189)
- the compound affects embryo development, in Embryo, Nonmammalian (PMID 29094189)
- [the compound affects larval development] which affects eye development, in Body Regions (PMID 29094189)
- the compound affects larval behavior (PMID 29094189)
- [the compound affects larval behavior] which affects optomotor response (PMID 29094189)
- the compound affects larval development, in Body Regions (PMID 29094189)
- the compound affects larval development, in Yolk Sac (PMID 29094189)
- the compound affects larval development, in Jaw (PMID 29094189)
- [the compound affects larval development] which affects pericardium development, in Body Regions (PMID 29094189)
- [the compound affects larval development] which affects pigmentation, in Body Regions (PMID 29094189)
- [the compound affects larval development] which affects thigmotaxis, in Body Regions (PMID 29094189)

Compound: 3-hydroxybenz(a)anthracene (MeSH C094371)
